Pathway figure: The Contribution of Vitamin A to Autocrine Regulation of Fat Depots
Paper: The Contribution of Vitamin A to Autocrine Regulation of Fat Depots. Rumana Yasmeen, et al. Biochim Biophys Acta. ;1821(1):190-197. PMC3196743, F2
Candidate Homo sapiens genes, from OCR of the figure and alias matching: KLF5, GC, CEBPA
Candidate Mus musculus genes, from OCR of the figure and alias matching: Klf5, Gc, Zfp423, Cebpa

Caption: Preadipocyte differentiation requires the coordinated action of multiple transcription factors induced by hormones or their synthetic analogs. Pathways that are dispensable in vivo are represented by dashed lines. IBMX activates the cAMP signaling cascade resulting in induction of C/EBPβ expression in vitro. C/EBPδ expression is induced by dexamethasone in vitro and mediated through glucocorticoid receptor (GR). C/EBPβ forms homo/heterodimers with C/EBPδ and binds to the C/EBP regulatory region of C/EBPα and PPARγ, activating both transcription factors. C/EBPα, in a positive feedback loop, can further induce PPARγ. Furthermore, C/EBPβ activates the KLF5 promoter, which in turn activates the PPARγ promoter, in conjunction with C/EBPδ. SREBP1c, a transcription factor acting downstream of C/EBPβ, activates PPARγ upon insulin stimulation, possibly through endogenous PPARγ ligand production. Some evidence suggests that fetal bovine serum (FBS) stimulates the STAT5/GR pathway, which induces PPARγ expression, although its role in vivo is yet to be explored. Early B cell factor (EBF1) regulates C/EBPβ expression. Recently, ZFP423 was identified as a potent inducer of PPARγ2 and adipogenesis.
